Dual function of p21 in response to p53 activation
The TP53 tumor suppressor gene: From molecular biology to clinical investigations. Panagiotis Baliakas, et al. J Intern Med. 2025 Jun 16;298(2). PMC12239063, F3

The dual function of p21 in response to p53 activation. (a) In the “classical” pathway, cell cycle progression requires hypophosphorylation of RB to prevent binding to E2F transcription factors and form a repressive complex that block the expression of genes required for DNA replication and S‐phase entry. Expression of p21 prevents RB phosphorylation, leaving RB complexed with E2F factors and histone deacetylases (HDAC) to maintain a repressive chromatin state and block S‐phase gene expression. (b) In the p53‐p21 DREAM pathway, multiple genes associated with cell cycle regulation or DNA repair are indirectly negatively regulated by p53 via RB hypophosphorylation. CDK, cyclin dependent kinase
